Enzyme: PTPRC
Organism: Homo sapiens
Modification: dephosphorylation
Protein name: Receptor-type tyrosine-protein phosphatase C

Substrates and sites (the sources may list a subunit or partner of the modifying enzyme):
1. FYN: Tyr476 [HPRD; PMID 8980254, 9535845]; Tyr528 [HPRD; PMID 8980254, 9535845]; Tyr531 [DEPOD, HPRD; PMID 1533589, 8980254, 9535845]
2. JAK1: Tyr1034 [SIGNOR; PMID 11201744]; Tyr1035 [SIGNOR; PMID 11201744]
3. JAK2: Tyr1007 [SIGNOR; PMID 11201744]; Tyr1008 [SIGNOR; PMID 11201744]
4. LCK: Tyr394 [HPRD, SIGNOR; PMID 10330160, 11369760, 12589038, 9973453, 11259588]; Tyr505 [HPRD; PMID 10330160, 11369760, 12589038, 8663450, 9973453]
5. LYN: Tyr397 [HPRD, SIGNOR; PMID 10415030]; Tyr508 [HPRD; PMID 10415030]
6. SKAP1: Tyr232 [DEPOD, HPRD, SIGNOR; PMID 11909961]
7. TYK2: Tyr1054 [DEPOD, SIGNOR; PMID 11201744]; Tyr1055 [DEPOD, SIGNOR; PMID 11201744]